A mathematical model


Rules and equations
- d(V)/dt = (i_dc(t, idc) + amp * Iext(t) + dc_noise + nd - gna * minf(V, beta_m, gamma_m) * (V - Vna) - gk * y * (V - VK) - gl * (V - Vl) - itf(V, mtinf(V, gtbar), h)) / c
- d(y)/dt = phi_y * (yinf(V, beta_y, gamma_y) - y) / tauy(V, beta_y, gamma_y)
- d(h)/dt = qht * (htinf(V) - h) / tauht(V, apt)
- nd = normal(0, 0.3)
- noise = dc_noise + nd
- stim = i_dc(t, idc) + amp * Iext(t)
- t = time

Functions
- max(x, y) = {x if x > y; otherwise y}
- min(x, y) = {x if x < y; otherwise y}
- heav(x) = {0 if x < 0; 0.5 if x = 0; 1 if x > 0}
- mod(x, y) = {x - y * ceiling(x / y) if x < 0 xor y < 0; otherwise x - y * floor(x / y)}
- i_dc(t, idc) = idc
- minf(V, beta_m, gamma_m) = 0.5 * (1 + tanh((V - beta_m) / gamma_m))
- yinf(V, beta_y, gamma_y) = 0.5 * (1 + tanh((V - beta_y) / gamma_y))
- tauy(V, beta_y, gamma_y) = 1 / cosh((V - beta_y) / (2 * gamma_y))
- itf(v, mt, ht, gtbar) = gtbar * mt^2 * ht * v
- mtinf(v) = 1 / (1 + exp((-(v + 60)) / 6.2))
- htinf(v) = 1 / (1 + exp((v + 84) / 4))
- tauht(v, apt) = 28 + apt * exp((v + 25) / (-10.5))

Parameters
dc_noise = 8.7436; c = 2; idc = 32; amp = 150; V = -50; y = 0; h = 0; beta_m = -1.2; gamma_m = 18; gna = 20; vna = 50; beta_y = -25
gamma_y = 10; gk = 20; vk = -100; phi_y = 0.15; gl = 2; vl = -70; gtbar = 20; qht = 2.5; apt = 1

This is prescott_rubin_noisestim.ode (SBML model, repository matthiaskoenig/sbmlutils).



XPP model
This model was converted from XPP ode format to SBML using sbmlutils-0.1.5a6.
# Modified Morris-Lecar model from Prescott (2008, 2008) + T-current from Rubin (2004) # modified from ml_salka.ode
#stim used in experiments, mean=0, std=0.1 table Iext stim.tab #Iext(t)=0
nd=normal(0,0.3) par dc_noise=8.7436 aux noise=dc_noise+nd
dV/dt = (i_dc(t)+amp*Iext(t)+dc_noise+nd-gna*minf(V)*(V-Vna)-gk*y*(V-VK)-gl*(V-Vl)-itf(V,mtinf(V),h))/c dy/dt = phi_y*(yinf(V)-y)/tauy(V) dh/dt = qht*(htinf(V)-h)/tauht(V) par c=2
i_dc(t)=idc # idc is -20.89 voor -80, -2 voor -70, 16.27 voor -60, 31.43 voor -50 par idc=32 par amp=150 aux stim=i_dc(t)+amp*Iext(t)
init V=-50, y=0, h=0
# FAST INWARD CURRENT (INa or activation variable) # This is assumed to activate instantaneously with changes in voltage # voltage-dependent activation curve is described by m minf(V)=.5*(1+tanh((V-beta_m)/gamma_m)) # maximal conductance and reversal potential par beta_m=-1.2,gamma_m=18 par gna=20,vna=50
# DELAYED RECTIFIER CURRENT (IKdr or recovery variable) # this current activates more slowly than INa # In this code, activation of IKdr is controlled by y yinf(V)=.5*(1+tanh((V-beta_y)/gamma_y)) tauy(V)=1/cosh((V-beta_y)/(2*gamma_y)) # in the 2D model, varying beta_w shifts the w activation curve (w=y here) and can convert the neuron between class 1, 2, and 3 par beta_y=-25, gamma_y=10 # maximal conductance and reversal potential par gk=20, vk=-100, phi_y=0.15
# LEAK CURRENT (Il) # just a passive leak conductance par gl=2, vl=-70
# T CURRENT (IT) itf(v,mt,ht)=gtbar*mt^2*ht*v # fast (instantaneous) activation mtinf(v) = 1/(1+exp(-(v+60)/6.2)) # slow inactivation htinf(v) = 1/(1+exp((v+84)/4)) tauht(v)=(28+apt*exp((v+25)/(-10.5))) par gtbar=20,qht=2.5,apt=1
# following parameters control duration of simulation and axes of default plot @ total=303000,xlo=0,xhi=6000,ylo=-100,yhi=50 @ meth=euler, dt=0.1, bounds=1000 @ MAXSTOR=3030010
done
This file has been produced by sbmlutils.
Copyright © 2017 Matthias Koenig
Redistribution and use of any part of this model, with or without modification, are permitted provided that the following conditions are met:
Redistributions of this SBML file must retain the above copyright notice, this list of conditions and the following disclaimer.
Redistributions in a different form must reproduce the above copyright notice, this list of conditions and the following disclaimer in the documentation and/or other materials provided with the distribution.